# ACVR1+TGFBR2
Organism: Homo sapiens

Ligands in cell-cell communication lists:
- TGFB1 (Transforming growth factor beta-1 proprotein): listed by CellPhoneDB (via LIANA), LIANA consensus, OmniPath ligrecextra
- TGFB2 (Transforming growth factor beta-2 proprotein): listed by CellPhoneDB (via LIANA), LIANA consensus, OmniPath ligrecextra
- TGFB3 (Transforming growth factor beta-3 proprotein): listed by CellPhoneDB (via LIANA), LIANA consensus, OmniPath ligrecextra